# RAB5B (RAB5B, member RAS oncogene family)

Organism: Homo sapiens
Source: PhosphoSitePlus regulatory sites

Modified sites with a known effect (1):
- T6 phosphorylation: __MTSRStARPNGQP | function: activity, induced | process: cell growth, induced | note: enhances Rab5 GTPase activity | PMID 25605758

Protein type: G protein; G protein, monomeric; G protein, monomeric, Rab
UniProt: P61020
